One subsystem of Ankrah2021 - Genome scale metabolic model of Drosophila gut microbe Lactobacillus brevis (BioModels MODEL2002040005), a genome-scale metabolic model of Levilactobacillus brevis: 4 reactions and 4 genes.

reaction | equation | compartment | EC | gene rule | PMID
Phosphopantothenate-cysteine ligase | D-4-Phosphopantothenate + CTP + L-Cysteine -> N-((R)-4-Phosphopantothenoyl)-L-cysteine + CDP + H+ + Phosphate | cytoplasm | 6.3.2.5 | LbDm2_0332 | -
Phosphopantothenoylcysteine decarboxylase | N-((R)-4-Phosphopantothenoyl)-L-cysteine + H+ -> CO2 + Pantetheine 4-phosphate | cytoplasm | 4.1.1.36 | LbDm2_0332 | -
Pantetheine-phosphate adenylyltransferase | ATP + H+ + Pantetheine 4-phosphate -> Dephospho-CoA + Diphosphate | cytoplasm | 2.7.7.3 | LbDm2_2541 or LbDm2_0877 | -
Dephospho-CoA kinase | ATP + Dephospho-CoA -> ADP + CoA + H+ | cytoplasm | 2.7.1.24 | LbDm2_0405 | -

Subsystem: Coenzyme A biosynthesis